FAR11 (SGD:S000005071)
Organism: Saccharomyces cerevisiae S288C
Type: Gene Ontology causal activity model

Annotated activities:
- FAR11 has no recorded molecular function [no data found: GO_REF:0000015]
- FAR11 acts in mitotic intra-S DNA damage checkpoint signaling [mutant phenotype: PMID 22782902]
- FAR11 acts in positive regulation of macroautophagy [mutant phenotype: PMID 22782902]
- FAR11 acts in re-entry into mitotic cell cycle after pheromone arrest [genetic interaction, mutant phenotype: PMID 12588993]
Other statements:
- FAR11 (located in Golgi trans cisterna) [direct assay: PMID 22782902]
- FAR11 (located in cytosol) [high throughput direct assay: PMID 26928762]
- FAR11 (located in endoplasmic reticulum) [direct assay: PMID 23625923]
- FAR11 (part of FAR/SIP/STRIPAK complex) [physical interaction: PMID 12588993]